Sevelamer
Rattus norvegicus, Comparative Toxicogenomics Database, MeSH D000069603

Sevelamer results in decreased expression of protein:
- Fgf23, Pth (PMID 16272627)
